# IL1R1-IL1RAP-IRAK1-MYD88 complex

Organism: Homo sapiens
Source: CORUM
Cell line: HEK293 cells, IL-1beta stimulated
Purification: anti tag coimmunoprecipitation
Reference: PMID 23264669

MyD88 is recruited to the IL-1 receptor following IL-1 stimulation and functions as an adaptor to recruit IRAK to the receptor complex.

Subunits (4):
- MYD88 (MYD88 innate immune signal transduction adaptor): Myeloid differentiation primary response protein MyD88
- IRAK1 (interleukin 1 receptor associated kinase 1): Interleukin-1 receptor-associated kinase 1
- IL1RAP (interleukin 1 receptor accessory protein): Interleukin-1 receptor accessory protein
- IL1R1 (interleukin 1 receptor type 1): Interleukin-1 receptor type 1

Synonyms: IL-1 receptor type 1-IRAK1-MYD88 complex; Interleukin-1 receptor type 1-IRAK1-MYD88 complex
Functions: defense response; immune response; cytokine-mediated signaling pathway; innate immune response; regulation of inflammatory response; positive regulation of NF-kappaB transcription factor activity; interleukin-1-mediated signaling pathway; response to interleukin-1
